A KEGG ortholog group

[Reactions catalysed]
* N-Acetyllactosamine + CMP-N-acetylneuraminate <=> 6'-Sialyllactosamine + CMP (R06188)
* CMP-N-acetylneuraminate + G13054 <=> CMP + G10982 (R09298)

[Pathways]
* N-Glycan biosynthesis (map00510)
* Other types of O-glycan biosynthesis (map00514)
* Metabolic pathways (map01100)

[Modules]
* N-glycan biosynthesis, complex type (M00075)

[Functional classification]
* KEGG Orthology (KO) > Brite Hierarchies > Protein families: metabolism > Glycosyltransferases
* Enzymes > 2. Transferases > 2.4  Glycosyltransferases > 2.4.3  Sialyltransferases > 2.4.3.1  beta-galactoside alpha-(2,6)-sialyltransferase
* Glycosyltransferases > Terminal extension > Sialyltransferase
* Glycosyltransferase reactions [br08203.html] > Sialyltransferase reactions

The ortholog described above: beta-galactoside alpha-2,6-sialyltransferase (sialyltransferase 2)
KEGG ortholog K00779
Symbol: ST6GAL2
EC: 2.4.3.1

[Genes in model organisms]
* Homo sapiens (human): ST6GAL2
* Mus musculus (house mouse): St6gal2
* Rattus norvegicus (rat): St6gal2
* Danio rerio (zebrafish): st6gal2a, st6gal2b

[Cross-references]
* GO: 0003835
* CAZy: GT29

[References]
* Takashima S et al. Characterization of the second type of human beta-galactoside alpha 2,6-sialyltransferase (ST6Gal II), which sialylates Galbeta 1,4GlcNAc structures  on oligosaccharides preferentially. Genomic analysis of human sialyltransferase genes. J Biol Chem 277:45719-28 (2002) doi:10.1074/jbc.M206808200
